Reaction: H(+) + NADP(+) + 2 Cu(+) = 2 Cu(2+) + NADPH
Mass and charge balanced.

The same reaction in each source database:
- MetaCyc: 2 Cu+ + NADP+ + H+ <= 2 Cu2+ + NADPH
- Rhea: 2 Cu(+) + NADP(+) + H(+) = 2 Cu(2+) + NADPH

Names: ferric-chelate reductase (NADPH)
EC numbers: 1.16.1.9 (ferric-chelate reductase (NADPH))
Source identifiers: MetaCyc RXN3O-9888, Rhea 71771
MetaNetX MNXR193980
